Increase, lipid accumulation
Key event 2446, AOP-Wiki

Level of organisation: Tissue
Upstream events: Increased , Fatty acid synthesis and transport; Decrease, Fatty acid β-oxidation; reduced efflux of lipid
Downstream events: Increase, Cytotoxicity (hepatocytes); Increase, Liver steatosis; Increase, small intestine steatosis

Part of:
- Binding and activation of AhR/PPARγ lead to lipid metabolism disorders (AOP 646, as key event)
- Inhibition to Microsomal Triglyceride Transfer Protein Leads to Steatosis (AOP 653, as key event)